MNXR206957: reaction in the MetaNetX namespace

Reaction: (4Z,7Z,10Z,13Z,16Z,19Z)-docosahexaenoyl-CoA (MNXM1104405) + (5Z,8Z,11Z,14Z)-eicosatetraenoyl-CoA (MNXM1104493) + (9Z,12Z,15Z)-octadecatrienoyl-CoA (MNXM1104785) + (5Z,8Z,11Z,14Z,17Z)-eicosapentaenoyl-CoA (MNXM1105681) + linoleoyl-CoA + 2 sn-glycerol 3-phosphate (MNXM66) + 2 H2O (WATER) = 2 triglyceride (MNXM1564104) + 6 CoA (MNXM727276) + 2 phosphate (MNXM9)
Not balanced or not checked.
Compounds:
- (4Z,7Z,10Z,13Z,16Z,19Z)-docosahexaenoyl-CoA (MNXM1104405; chebi:74298), C43H62N7O17P3S, charge -4, SMILES CC/C=C\C/C=C\C/C=C\C/C=C\C/C=C\C/C=C\CCC(=O)SCCNC(=O)CCNC(=O)[C@H](O)C(C)(C)COP(=O)([O-])OP(=O)([O-])OC[C@H]1O[C@@H](N2C=NC3=C2N=CN=C3N)[C@H](O)[C@@H]1OP(=O)([O-])[O-]
- (5Z,8Z,11Z,14Z)-eicosatetraenoyl-CoA (MNXM1104493; chebi:57368), C41H62N7O17P3S, charge -4, SMILES CCCCC/C=C\C/C=C\C/C=C\C/C=C\CCCC(=O)SCCNC(=O)CCNC(=O)[C@H](O)C(C)(C)COP(=O)([O-])OP(=O)([O-])OC[C@H]1O[C@@H](N2C=NC3=C2N=CN=C3N)[C@H](O)[C@@H]1OP(=O)([O-])[O-]
- (9Z,12Z,15Z)-octadecatrienoyl-CoA (MNXM1104785; chebi:74034), C39H60N7O17P3S, charge -4, SMILES CC/C=C\C/C=C\C/C=C\CCCCCCCC(=O)SCCNC(=O)CCNC(=O)[C@H](O)C(C)(C)COP(=O)([O-])OP(=O)([O-])OC[C@H]1O[C@@H](N2C=NC3=C2N=CN=C3N)[C@H](O)[C@@H]1OP(=O)([O-])[O-]
- (5Z,8Z,11Z,14Z,17Z)-eicosapentaenoyl-CoA (MNXM1105681; chebi:73862), C41H60N7O17P3S, charge -4, SMILES CC/C=C\C/C=C\C/C=C\C/C=C\C/C=C\CCCC(=O)SCCNC(=O)CCNC(=O)[C@H](O)C(C)(C)COP(=O)([O-])OP(=O)([O-])OC[C@H]1O[C@@H](N2C=NC3=C2N=CN=C3N)[C@H](O)[C@@H]1OP(=O)([O-])[O-]
- linoleoyl-CoA (named as in the source reaction)
- sn-glycerol 3-phosphate (MNXM66; chebi:57597), C3H7O6P, charge -2, SMILES O=P([O-])([O-])OC[C@H](O)CO
- H2O (WATER; mnx:WATER), H2O, charge 0, SMILES [H]O[H]
- triglyceride (MNXM1564104; vmhM:tag_hs), C6H5O6*3, charge 0, SMILES [*]C(=O)OCC(COC([*])=O)OC([*])=O
- CoA (MNXM727276; chebi:57287), C21H32N7O16P3S, charge -4, SMILES CC(C)(COP(=O)([O-])OP(=O)([O-])OC[C@H]1O[C@@H](N2C=NC3=C2N=CN=C3N)[C@H](O)[C@@H]1OP(=O)([O-])[O-])[C@@H](O)C(=O)NCCC(=O)NCCS
- phosphate (MNXM9; chebi:43474), HO4P, charge -2, SMILES [H]OP(=O)([O-])[O-]

The same reaction in each source database:
- VMH TAG_HSad_E: 2 Water + arachidonoyl-CoA(4-) + alpha-Linolenoyl-CoA + timnodonyl coenzyme A + linoleic coenzyme A + cervonyl coenzyme A + 2 Glycerol 3-phosphate => 2 hydrogenphosphate + 6 Coenzyme A + 2 triglyceride
